CueR regulon
Ralstonia pickettii 12J, RegPrecise 3

Biological process: Copper resistance
Effector: Copper ion, (Cu+)
Regulator family: MerR
Regulator locus tag: Rpic_3542, Rpic_1805
Regulog: CueR - Ralstonia
Regulator type: Transcription factor
Regulation mode: activator (repressor)
Size: 13 genes in 5 operons
Method: comparative genomics reconstruction; positions are relative to the first gene's start codon

Regulated operons:
- copZ. Site: CACTTCCCACGATGGGAAGGT at -66 (score 5.1). Genes: copZ (Rpic_3544): Copper chaperone.
- copA-cueR. Site: ACCTTCCCATCGTGGGAAGTG at -100 (score 5.1). Genes: copA (Rpic_3543): Copper-translocating P-type ATPase (EC 3.6.3.4); cueR (Rpic_3542): Copper-responsive transcriptional regulator, MerR family.
- cueR2-copA2. Site: ACCTTCCCACGTGGGCAGGCT at -125 (score 4.9). Genes: cueR2 (Rpic_1805): Copper-responsive transcriptional regulator, MerR family; copA2 (Rpic_1804): Copper-translocating P-type ATPase (EC 3.6.3.4).
- copA2. Site: ACCTTCCCTCCGTGGAAAGGT at -156 (score 5.3). Genes: copA2 (Rpic_4609): Copper-translocating P-type ATPase (EC 3.6.3.4).
- Rpic_1651-Rpic_1650-cusD-cusC-cusB-cusA-cusF. Site: ACGTTGCCATTGTGGGAAGGT at -116 (score 5.7). Genes: Rpic_1651: hypothetical protein; Rpic_1650: hypothetical protein; cusD (Rpic_1649): Heavy metal efflux RND transmembrane protein; cusC (Rpic_1648): Heavy metal efflux RND outer membrane protein, CzcC family; cusB (Rpic_1647): Heavy metal efflux RND transporter, membrane fusion protein, CzcB family; cusA (Rpic_1646): Heavy metal efflux RND transmembrane protein, CzcA family; cusF (Rpic_1645): Heavy metal efflux RND periplasmic protein.
